MNXR195029: reaction in the MetaNetX namespace

Reaction: Feruloyl shikimate (MNXM1137351) + CoA (MNXM727276) = feruloyl-CoA (MNXM1369394) + shikimate (MNXM602)
Not balanced or not checked.
Compounds:
- Feruloyl shikimate (MNXM1137351; sabiorkM:31755)
- CoA (MNXM727276; chebi:57287), C21H32N7O16P3S, charge -4, SMILES CC(C)(COP(=O)([O-])OP(=O)([O-])OC[C@H]1O[C@@H](N2C=NC3=C2N=CN=C3N)[C@H](O)[C@@H]1OP(=O)([O-])[O-])[C@@H](O)C(=O)NCCC(=O)NCCS
- feruloyl-CoA (MNXM1369394; chebi:14261), C31H44N7O19P3S, charge 0, SMILES COC1=C(O)C=CC(C=CC(=O)SCCNC(=O)CCNC(=O)[C@H](O)C(C)(C)COP(=O)(O)OP(=O)(O)OC[C@H]2O[C@@H](N3C=NC4=C3N=CN=C4N)[C@H](O)[C@@H]2OP(=O)(O)O)=C1
- shikimate (MNXM602; chebi:36208), C7H9O5, charge -1, SMILES O=C([O-])C1=C[C@@H](O)[C@@H](O)[C@H](O)C1
EC numbers: 2.3.1

The same reaction in each source database:
- SABIO-RK 15614: Feruloyl-CoA + Shikimate = Coenzyme A + Feruloyl shikimate
